Identification of the cylindrocyclophane biosynthetic pathway A
Using Chemical Knowledge to Uncover New Biological Function: Discovery of the Cylindrocyclophane Biosynthetic Pathway. Hitomi Nakamura, et al. Synlett. ;24(12):1464-1470. PMC6853628, SF4

Identification of the cylindrocyclophane biosynthetic pathway A. HMG-CoA synthase homologs install β-methyl substituents onto polyketide scaffolds. B. Strategy for identifying the cylindrocyclophane (cyl) biosynthetic gene cluster in C. licheniforme genome sequencing data.

Candidate Homo sapiens genes, from OCR of the figure and alias matching: CYLD
